Reaction: S-adenosyl-L-homocysteine + 7-methoxy, 4',5,6,7-tetrahydroxyisoflavone = S-adenosyl-L-methionine + 4',5,6,7-tetrahydroxyisoflavone
Not balanced or not checked.

The same reaction in each source database:
- ModelSEED: S-Adenosyl-L-methionine + 4',5,6,7-tetrahydroxyisoflavone = S-Adenosyl-homocysteine + H+ + 7-methoxy, 4',5,6,7-tetrahydroxyisoflavone

Names: 6-methoxy, 4',5,6,7-tetrahydroxyisoflavone 7-O-methyltransferase; RXN2GG-5217.c
EC numbers: 2.1.1.-
Source identifiers: ModelSEED rxn28815
MetaNetX MNXR178535
